MNXR148956: R04732

Reaction: 4-aminoimidazole + CO2 = 5-aminoimidazole-4-carboxylic acid
Mass and charge balanced.
Compounds:
- 4-aminoimidazole (MNXM1092486; chebi:16607), C3H5N3, charge 0, SMILES NC1=CNC=N1
- CO2 (MNXM13; chebi:16526), CO2, charge 0, SMILES O=C=O
- 5-aminoimidazole-4-carboxylic acid (MNXM4389; chebi:28280), C4H5N3O2, charge 0, SMILES NC1=C(C(=O)O)N=CN1
EC numbers: 4.1.1.-

The same reaction in each source database:
- KEGG R04732: 5-Aminoimidazole + CO2 <=> 5-Amino-4-imidazole carboxylate
- MetaCyc R62-RXN: 5-aminoimidazole-4-carboxylate => 4-aminoimidazole + CO2
- ModelSEED rxn03235 (R04732): CO2 + Aminoimidazole = H+ + 5-Amino-4-imidazole carboxylate
